The autophagy-induced anti-HCC polyphenols signaling pathways
Autophagy: A Potential Therapeutic Target of Polyphenols in Hepatocellular Carcinoma. Chandramohan Kiruthiga, et al. Cancers (Basel). 2020 Mar;12(3):562. PMC7139730, F3

Schematic overview of the autophagy-induced anti-HCC polyphenols signaling pathways. Autophagy-associated signaling mechanism mediated by flavonoids against liver cancer. Apigenin, oroxylin A, and resveratrol could inhibit PI3K/Akt/mTOR signaling pathway. Luteolin, isoorientin, quercetin, kaempferols, curcumin, curcumin with adriamycin, EGCG, EHHM, delphinidin, EF25-(GSH)2 involved in the conversion of LC3 II could induce autophagy. Myricetin could inhibit the phosphorylation of mTOR signaling pathway. Oroxylin A, resveratrol and kaempferols might increase the autophagy-related proteins to increase the lipidation of LC3 II. Wogonin along with sorafenib, WZ35, and tangeretin could inhibit the autophagy pathway. Galangin might induce autophagy by TGF-β receptor/Smad signaling pathway. Baicalein may associate with negative regulation of CD147 and mediate protective autophagy through ER stress. Collectively, various polyphenols may treat HCC through the manipulation of autophagy.

Possible Homo sapiens genes, matched automatically to the figure's text: FUSE, ATG14, ATG13, ULK1, SNAR-E
Possible Mus musculus genes, matched automatically to the figure's text: Atg14, Atg13, Ulk1
